# Transferred to 1.1.98.2
EC 1.1.99.34
Class: Oxidoreductases > Acting on the CH-OH group of donors > With unknown physiological acceptors

Comment
* Transferred entry: glucose-6-phosphate dehydrogenase (coenzyme-F420). As the acceptor is now known, the enzyme has been transferred to EC 1.1.98.2, glucose-6-phosphate dehydrogenase (coenzyme-F420)

History
* EC 1.1.99.34 created 2010, deleted 2011
